An enzyme

## Reaction
- trans-1,2-dihydrobenzene-1,2-diol + NADP+ = catechol + NADPH + H+

## Reactions in KEGG
- 4-(N-Nitrosomethylamino)-1-(3-pyridyl)-1-butanone + NADPH + H+ <=> 4-(Methylnitrosamino)-1-(3-pyridyl)-1-butanol + NADP+ (R09420)
- 1,2-Dihydronaphthalene-1,2-diol + NADP+ <=> Naphthalene-1,2-diol + NADPH + H+ (R07015)
- trans-1,2-Dihydrobenzene-1,2-diol + NADP+ <=> Catechol + NADPH + H+ (R00814)

## Substrates
- trans-1,2-dihydrobenzene-1,2-diol; NADP+

## Products
- catechol; NADPH; H+

## Pathways
- Metabolism of xenobiotics by cytochrome P450 (map00980)

The enzyme described above: trans-1,2-dihydrobenzene-1,2-diol dehydrogenase
EC 1.3.1.20
Class: Oxidoreductases > Acting on the CH-CH group of donors > With NAD+ or NADP+ as acceptor
Systematic name: trans-1,2-dihydrobenzene-1,2-diol:NADP+ oxidoreductase
Also called: dihydrodiol dehydrogenase

## Orthologs
- dihydrodiol dehydrogenase / D-xylose 1-dehydrogenase (NADP) (DHDH, K00078): human DHDH
- 20alpha/3alpha-hydroxysteroid dehydrogenase / dihydrodiol dehydrogenase (AKR1C1, K00212): human AKR1C1

## History
- EC 1.3.1.20 created 1972

## References
- AYENGAR PK et al. Enzymic aromatization of 3,5-cyclohexadiene-1,2-diol. Biochim Biophys Acta 33:111-9 (1959) PMID:13651190
